DHX16
Organism: Homo sapiens
Identifier: O60231
Protein name: Pre-mRNA-splicing factor ATP-dependent RNA helicase DHX16

Regulation collected from pathway and interaction resources:
GPKOW (G-patch domain and KOW motifs-containing protein) activates DHX16 [HINT, IntAct, Lit-BM-17, SIGNOR, SPIKE; PMID 25296192, 33961781, 37165190, 22365833, 16713569]
AR (Androgen receptor) regulates transcription of DHX16 [HTRIdb; PMID 20610535]
FOXP3 (Forkhead box protein P3) regulates transcription of DHX16 [HTRIdb; PMID 20554955]
Binding partners, no direction known: COIL [HPRD, SPIKE; PMID 16713569]; DHX38 [IntAct, Lit-BM-17; PMID 22365833]; MEGF10 [HPRD, SPIKE; PMID 12421765, 17145710]

Intercellular roles and location: intracellular